Curated chemical-gene interactions, Comparative Toxicogenomics Database
Organism: organism not stated

Interactions in context:
- the compound binds to and results in decreased activity of NPY5R protein (PMID 17712121)

Compound: spiro(cyclohexane-1,3'(1'H)-furo(3,4-C)pyridine)-4-carboxamide, N-(1-(2-fluorophenyl)-1h-pyrazol-3-yl)-1'-oxo-, trans- (MeSH C515547)
